GSTK1 (glutathione S-transferase kappa 1)
Signalling relations curated in SPIKE. Organism: Homo sapiens.

Interacts with: UFL1 (Y2H) [PMID 17145710]; PDS5A (IP) [PMID 17353931]; CDK2 (Y2H) [PMID 17145710]; USO1 (IP) [PMID 17353931]; SYMPK (Y2H) [PMID 17145710]; EPPK1 (Y2H) [PMID 17145710, 17353931]; DNAJC11 (Y2H) [PMID 17145710]; ATXN10 (Y2H) [PMID 17145710, 17353931]; SFXN1 (Y2H) [PMID 17145710]; SRPRB (Y2H) [PMID 17145710]; VEPH1 (Y2H) [PMID 17145710, 17353931]; DAB2IP (IP) [PMID 17353931]; HSD17B11 (Y2H) [PMID 17145710, 17353931]; GSTK1 (IP) [PMID 17353931]; GSTK1 (IP) [PMID 17353931]; VDAC1 (Y2H) [PMID 17145710]; VDAC3 (Y2H) [PMID 17145710]; GTF2I (Y2H) [PMID 17145710, 17353931]; OGFR (Y2H) [PMID 17145710]; XPO7 (Y2H) [PMID 17145710, 17353931]; FANCI (Y2H) [PMID 17145710, 17353931]; EFTUD2 (Y2H) [PMID 17145710, 17353931]; NCAPH (Y2H) [PMID 17145710, 17353931]; CPSF3 (Y2H) [PMID 17145710, 17353931]; NCBP1 (Y2H) [PMID 17145710, 17353931]
Interacts with: HNRNPM (Y2H) [PMID 17145710, 17353931]; NOC4L (Y2H) [PMID 17145710]; RPRD1A (IP) [PMID 17353931]; STAT1 (Y2H) [PMID 17145710]; SSR3 (Y2H) [PMID 17145710, 17353931]; UNC45A (Y2H) [PMID 17145710, 17353931]; DCXR (Y2H) [PMID 17145710]; PCBP1 (Y2H) [PMID 17145710]; DDX5 (Y2H) [PMID 17145710, 17353931]; PFKP (Y2H) [PMID 17145710, 17353931]; DCTN1 (Y2H) [PMID 17145710, 17353931]; SPPL3 (IP) [PMID 17353931]; SMC2 (IP) [PMID 17353931]; MAGED2 (IP) [PMID 17353931]; IMMT (Y2H) [PMID 17145710, 17353931]; DNAJA1 (Y2H) [PMID 17145710, 17353931]; NCDN (Y2H) [PMID 17145710, 17353931]; COPB2 (Y2H) [PMID 17145710]; AHSA1 (Y2H) [PMID 17145710, 17353931]; EIF4G2 (Y2H) [PMID 17145710, 17353931]; XPO5 (Y2H) [PMID 17145710, 17353931]; KIFBP (Y2H) [PMID 17145710, 17353931]; TSC22D1 (Y2H) [PMID 17145710, 17353931]; NUP93 (Y2H) [PMID 17145710, 17353931]; XPO4 (Y2H) [PMID 17145710, 17353931]
Interacts with: SEC63 (Y2H) [PMID 17145710, 17353931]; IPO4 (Y2H) [PMID 17145710, 17353931]; CYCS (Y2H) [PMID 17145710, 17353931]; RAB3GAP2 (Y2H) [PMID 17145710, 17353931]; PDCD6IP (Y2H) [PMID 17145710, 17353931]; HRNR (Y2H) [PMID 17145710]; MATR3 (Y2H) [PMID 17145710, 17353931]; BRINP1 (IP) [PMID 17353931]; HEATR3 (Y2H) [PMID 17145710]; DNAAF5 (Y2H) [PMID 17145710, 17353931]; DDB1 (Y2H) [PMID 17145710, 17353931]; LRPPRC (Y2H) [PMID 17145710, 17353931]; ZW10 (Y2H) [PMID 17145710, 17353931]; POLR1C (IP) [PMID 17353931]; SNRPA1 (Y2H) [PMID 17145710]; IFT57 (Y2H) [PMID 16169070, 17145710]; YTHDF1 (Y2H) [PMID 17145710, 17353931]; GRB2 (Y2H) [PMID 18624398]; ARL1 (Y2H) [PMID 17145710]; TMED10 (IP) [PMID 17353931]; IGF2BP2 (Y2H) [PMID 17145710]; SLC3A2 (Y2H) [PMID 17145710, 17353931]; SLC1A5 (Y2H) [PMID 17145710, 17353931]; RAB3GAP1 (Y2H) [PMID 17145710, 17353931]; EHD4 (Y2H) [PMID 17145710]
Interacts with: GTF3C3 (Y2H) [PMID 17145710]; POLD1 (Y2H) [PMID 17145710, 17353931]; COPG1 (Y2H) [PMID 17145710, 17353931]; MCM7 (Y2H) [PMID 17145710, 17353931]; MCM4 (Y2H) [PMID 17145710, 17353931]; FAR1 (Y2H) [PMID 17145710, 17353931]; PTPRK (Y2H) [PMID 17145710]; CUL4A (Y2H) [PMID 17145710]; HNRNPH3 (Y2H) [PMID 17145710, 17353931]; RPN2 (Y2H) [PMID 17145710, 17353931]; RPN1 (Y2H) [PMID 17145710, 17353931]; RPS6KA3 (Y2H) [PMID 17145710, 17353931]; TMCO1 (Y2H) [PMID 17145710, 17353931]; PDXDC1 (IP) [PMID 17353931]; IARS1 (IP) [PMID 17353931]; HTR1B (Y2H) [PMID 17145710, 17353931]; CCAR2 (Y2H) [PMID 17145710, 17353931]; PBK (IP) [PMID 17353931]; DDOST (Y2H) [PMID 17145710, 17353931]; CCDC47 (Y2H) [PMID 17145710, 17353931]